Rgs9bp (MGI:MGI:2384418)
Organism: Mus musculus
Type: Gene Ontology causal activity model

Annotated activities:
- Rgs9bp acts causally upstream of or within detection of light stimulus involved in visual perception [PMID 14625292]
Other statements:
- Rgs9bp (located in membrane) [PMID 14625292]
- Rgs9bp (located in photoreceptor outer segment (part of retinal rod cell)) [PMID 23555598]